Kinetic measurements of one enzymatic reaction
Drosophila lebanonensis: alcohol dehydrogenase (EC 1.1.1.1), Adh (P10807). Source: Biochemical properties of alcohol dehydrogenase from Drosophila lebanonensis (PMID 2943270).
  - forward direction; recombinant; pH 9.5, 23.5 °C; concentration(2-Pentanol) 5e-05 to 0.1 M, kcat/Km(2-Pentanol) 1.74e+04 M^-1 s^-1, Km(2-Pentanol) 0.00042 M, kcat 7.3 s^-1, concentration(NAD+) 0.0005 M
Sulfolobus solfataricus: alcohol dehydrogenase (EC 1.1.1.1), adh (P39462). Source: A novel archaebacterial NAD+-dependent alcohol dehydrogenase. Purification and properties (PMID 3115775).
  - forward direction; pH 8, 65 °C; kcat 3.817 s^-1, Km(2-Pentanol) 5e-05 M, concentration(unknown compound) 0.0005 to 0.001 mg/ml, concentration(NAD+) 0.001 M, kcat/Km(2-Pentanol) 7.667e+04 M^-1 s^-1

Reaction: NAD+ + 2-Pentanol <-> NADH + H+ + 2-Pentanone (SABIO-RK)
MetaNetX Reaction: MNXR130005